MNXR192492: reaction in the MetaNetX namespace

Reaction: (2E)-3-(4-hydroxyphenyl)-2-isocyanoprop-2-enoate (MNXM1108581) + H(+) (MNXM1) + O2 (MNXM735438) = paerucumarin (MNXM1108583) + H2O (WATER)
Mass and charge balanced.
EC numbers: 1.14.18.M1

The same reaction in each source database:
- MetaCyc RXN-19271: (2E)-3-(4-hydroxyphenyl)-2-isocyanoprop-2-enoate + dioxygen + H+ => paerucumarin + H2O
